PECR (Peroxisomal trans-2-enoyl-CoA reductase, Q9JIF5), Cavia porcellus

Lipid metabolism enzyme curated in SwissLipids (SLP:000001093). Curated reactions: 5.

- (2E)-hexenoyl-CoA + NADPH + H+ => hexanoyl-CoA + NADP+ [RHEA:44957]
- NADPH + (2E)-octenoyl-CoA + H+ => NADP+ + octanoyl-CoA [RHEA:44953]
- NADPH + H+ + (2E)-decenoyl-CoA => decanoyl-CoA + NADP+ [RHEA:44961]
- NADPH + H+ + (2E)-dodecenoyl-CoA => dodecanoyl-CoA + NADP+ [RHEA:44965]
- (2E)-tetradecenoyl-CoA + NADPH + H+ => tetradecanoyl-CoA + NADP+ [RHEA:44969]